Category: Learning Disabilities
Organism: Homo sapiens
Source: DisGeNet, disease

Members (28):
- ACHE, APOD, APP, BCL2, CAMKMT, GRIA1, HMOX1, HTR1A, HTR7, IL1B, IL1RN, KL, MAPT, MECP2, MICU1, NF1, PDE1B, PNOC, POR, PSEN1, RNF135, SIGMAR1, SLC17A6, SLC17A7, SYP, TH, TRH, VEGFA